EC 3.2.1.50: alpha-N-acetylglucosaminidase (BRENDA) (part 1 of 2)
Reaction: (GlcNAcalpha(1-4))n + H2O = (GlcNAcalpha(1-4))n-1 + 2-(acetylamino)-2-deoxy-beta-D-glucopyranose
Class: Hydrolases > Glycosylases > Glycosidases, i.e. enzymes that hydrolyse O- and S-glycosyl compounds
Synonyms: Sanfilippo b corrective factor, 2-acetamido-2-deoxy-alpha-D-glucoside acetamidodeoxyglucohydrolase, N-acetyl-alpha-glucosaminidase, alpha-acetylglucosaminidase, N-acetyl-alpha-D-glucosaminidase, NAG, NAGase, NAGLU, heparan N-sulfatase, alpha-N-acetylglucosaminidase, exo-glycosidase, glycosidase, AgnC, BMN 250, AgnB
KEGG pathways: Glycosaminoglycan degradation

Werries, E.; Wollek, E.; Gottschalk, A.; Buddecke, E. Separation of N-acetyl-alpha-glucosaminidase and N-acetyl-alpha-galactosaminidase from ox spleen. Cleavage of the O-glycosidic linkage between carbohydrate and polypeptide in ovine and bovine submaxillary glycoprotein by N-acetyl-alpha-galactosaminidase (1969), Eur. J. Biochem., 10, 445-449.
Organisms: Bos taurus
Natural substrates and products: (GlcNAcalpha(1-4))n + H2O -> (GlcNAcalpha(1-4))n-1 + 2-(acetylamino)-2-deoxy-beta-D-glucopyranose; UDP-N-acetyl-alpha-D-glucosamine + H2O -> uridine-5'-diphosphate + N-acetyl-alpha-D-glucosamine
Substrates and products: phenyl-N-acetyl-alpha-D-glucosaminide + H2O -> phenol + N-acetyl-alpha-D-glucosamine; uridine-5'-diphospho-N-acetyl-alpha-D-glucosamine -> uridine-5'-diphosphate + N-acetyl-alpha-D-glucosamine
KM: 0.12-1.6 mM for phenyl-alpha-N-acetylglucosaminide
Specific activity: 0.00015-0.0003 µmol/min/mg (homogenates of various organes)
Source tissue: epididymis; kidney; liver; spleen; testis
pH optimum: 4.5 (phenyl-alpha-N-acetylglucosaminide)
Names used: N-acetyl-alpha-glucosaminidase

Salvatore, D.; Bonatti, S.; Di Natale, P. Lysosomal alpha-N-acetylglucosamidase: purification and characterization of the human urinary enzyme (1984), Bull. Mol. Biol. Med., 9, 111-121.
Organisms: Homo sapiens
Natural substrates and products: (GlcNAcalpha(1-4))n + H2O -> (GlcNAcalpha(1-4))n-1 + 2-(acetylamino)-2-deoxy-beta-D-glucopyranose
Substrates and products: p-nitrophenyl-N-acetyl-alpha-D-glucosaminide + H2O -> p-nitrophenol + N-acetyl-alpha-D-glucosamine
Specific activity: 0.115-1.2 µmol/min/mg (purified enzyme, p-nitrophenyl-N-acetyl-alpha-D-glucosaminide as substrate)
Localisation: lysosome
Source tissue: urine
Subunits: multimer
Molecular weight: 86000 Da (SDS-PAGE after reduction and alkylation of native enzyme); 240000 Da (native enzyme, sucrose density gradient centrifugation)
Names used: Sanfilippo b corrective factor (previously)

Hook, G.E.R.; Gilmore, L.B. Hydrolases of pulmonary lysosomes and lamellar bodies (1982), J. Biol. Chem., 257, 9211-9220.
Organisms: Oryctolagus cuniculus
Natural substrates and products: (GlcNAcalpha(1-4))n + H2O -> (GlcNAcalpha(1-4))n-1 + 2-(acetylamino)-2-deoxy-beta-D-glucopyranose
Substrates and products: p-nitrophenyl-N-acetyl-alpha-D-glucosaminide + H2O -> p-nitrophenol + N-acetyl-alpha-D-glucosamine
Specific activity: 0.001 µmol/min/mg (in lamellar bodies); 0.0012 µmol/min/mg (in lysosomes)
Localisation: lamellar body; lysosome
Source tissue: lung

Roehrborn, W.; von Figura, K. Human placenta alpha-N-acetylglucosaminidase: purification, characterization and demonstration of multiple recognition forms (1978), Hoppe-Seyler's Z. Physiol. Chem., 359, 1353-1362.
Organisms: Homo sapiens
Natural substrates and products: (GlcNAcalpha(1-4))n + H2O -> (GlcNAcalpha(1-4))n-1 + 2-(acetylamino)-2-deoxy-beta-D-glucopyranose (involved in the degradation of heparin and heparan sulfate)
Substrates and products: o-nitrophenyl-N-acetyl-alpha-D-glucosaminide + H2O -> o-nitrophenol + N-acetyl-alpha-D-glucosamine; p-nitrophenyl-N-acetyl-alpha-D-glucosaminide + H2O -> p-nitrophenol + N-acetyl-alpha-D-glucosamine; phenyl-N-acetyl-alpha-D-glucosaminide + H2O -> phenol + N-acetyl-alpha-D-glucosamine; uridine-5'-diphospho-N-acetyl-alpha-D-glucosamine -> uridine-5'-diphosphate + N-acetyl-alpha-D-glucosamine
Activators (+): bovine serum albumin (stabilization and acceleration of activity betweeen 0.05-0.1%, 2-3fold activity at 0.025%)
KM: 0.043-0.61 mM for o-nitrophenyl-alpha-N-acetylglucosaminide (0.23-0.25 in the presence of 0.025% bovine serum albumin); 0.12-1.6 mM for phenyl-alpha-N-acetylglucosaminide (0.46-0.66 in the presence of 0.025% bovine serum albumin); 0.13-0.2 mM for p-nitrophenyl-alpha-N-acetylglucosaminide (0.21-0.55 in the presence of 0.025% bovine serum albumin)
Specific activity: 0.115-1.2 µmol/min/mg (purified enzyme, p-nitrophenyl-N-acetyl-alpha-D-glucosaminide as substrate)
Source tissue: placenta
Post-translational modification: glycoprotein (23.4% carbohydrates, e.g. glucose, mannose, galactose)
Subunits: dimer (alpha, beta, 1 * 86500 + 1 * 81000, SDS-PAGE)
Molecular weight: 81000 Da (alpha, beta, 1 * 86500 + 1 * 81000, SDS-PAGE); 86500 Da (alpha, beta, 1 * 86500 + 1 * 81000, SDS-PAGE); 300000-307000 Da (gel filtration)
pH optimum: 4.4 (p-nitrophenyl-alpha-N-acetylglucosaminide); 4.5 (o-nitrophenyl-alpha-N-acetylglucosaminide); 4.8 (phenyl-alpha-N-acetylglucosaminide); 5.7 (sucrose-stabilized pH-gradient, after treatment with neuraminidase)
pH range: 4.3-6.5
pH stability: 5-9 (no loss of activity by dialysis against 100 mM NaCl for 16 h, rapid loss of activity below pH 4 and above pH 10)
Thermal stability: 50-70 °C (no effect by 50°C heating, 50% inactivation after 12 min at 60°C and 2 min at 70°C)

von Figura, K. Human alpha-N-acetylglucosaminidase. 1. Purification and properties (1977), Eur. J. Biochem., 80, 525-533.
Organisms: Homo sapiens
Natural substrates and products: (GlcNAcalpha(1-4))n + H2O -> (GlcNAcalpha(1-4))n-1 + 2-(acetylamino)-2-deoxy-beta-D-glucopyranose
Substrates and products: o-nitrophenyl-N-acetyl-alpha-D-glucosaminide + H2O -> o-nitrophenol + N-acetyl-alpha-D-glucosamine; p-nitrophenyl-N-acetyl-alpha-D-glucosaminide + H2O -> p-nitrophenol + N-acetyl-alpha-D-glucosamine; phenyl-N-acetyl-alpha-D-glucosaminide + H2O -> phenol + N-acetyl-alpha-D-glucosamine; UDP-N-acetyl-alpha-D-glucosamine + H2O -> uridine-5'-diphosphate + N-acetyl-alpha-D-glucosamine; uridine-5'-diphospho-N-acetyl-alpha-D-glucosamine -> uridine-5'-diphosphate + N-acetyl-alpha-D-glucosamine
Metals and ions: Cu2+ (complete inhibition at 10 mM); Hg2+ (complete inhibition at 10 mM)
Activators (+): bovine serum albumin (stabilization and acceleration of activity betweeen 0.05-0.1%, 2-3fold activity at 0.025%)
Inhibitors (-): dermatan sulfate (competitive inhibition at 1 mM with p-nitrophenyl-alpha-N-acetylglucosaminide and UDP-N-acetylglucosamine as substrates)
KM: 0.39 mM for UDP-N-acetylglucosamine (0.58 in the presence of 0.025% bovine serum albumin)
Specific activity: 0.115-1.2 µmol/min/mg (purified enzyme, p-nitrophenyl-N-acetyl-alpha-D-glucosaminide as substrate)
Source tissue: urine
Molecular weight: 300000-307000 Da (gel filtration)
pH optimum: 4.2 (UDP-N-acetylglucosamine); 4.6 (phenyl-alpha-N-acetylglucosaminide); 4.8 (p-nitrophenyl-alpha-N-acetylglucosaminide)
pH stability: 5-9
Thermal stability: 50-70 °C (90% loss of activity after heating at 60°C for 10 min in the presence of 0.5% bovine serum albumin)
Stability: no proteolysis with pronase, bromelain and trypsin, 15% loss of activity after 30 min incubation with papain

von Figura, K. Human alpha-N-acetylglucosaminidase. 2. Activity towards natural substrates and multiple recognition forms (1977), Eur. J. Biochem., 80, 535-542.
Organisms: Homo sapiens
Natural substrates and products: (GlcNAcalpha(1-4))n + H2O -> (GlcNAcalpha(1-4))n-1 + 2-(acetylamino)-2-deoxy-beta-D-glucopyranose (involved in the degradation of heparin and heparan sulfate)
Substrates and products: heparan sulfate + H2O -> N-acetyl-alpha-D-glucosamine; heparin + H2O -> N-acetyl-alpha-D-glucosamine + ?; phenyl-N-acetyl-alpha-D-glucosaminide + H2O -> phenol + N-acetyl-alpha-D-glucosamine
Activators (+): bovine serum albumin
KM: 0.043-0.61 mM for o-nitrophenyl-alpha-N-acetylglucosaminide (0.23-0.25 in the presence of 0.025% bovine serum albumin); 0.12-1.6 mM for phenyl-alpha-N-acetylglucosaminide (0.46-0.66 in the presence of 0.025% bovine serum albumin); 0.13-0.2 mM for p-nitrophenyl-alpha-N-acetylglucosaminide (0.21-0.55 in the presence of 0.025% bovine serum albumin)
Source tissue: urine
pH optimum: 4.4 (heparan sulfate); 4.4 (heparin)
pH range: 3.5-6.5
Oxidation stability: oxidation by periodate causes loss of 28% of activity after treatment with 10 mM at 4°C for 240 min

Hultberg, B.; Lindsten, J.; Sjöblad, S. Molecular forms and activities of glycosidases in cultures of amniotic-fluid cells (1976), Biochem. J., 155, 599-605.
Organisms: Homo sapiens
Natural substrates and products: (GlcNAcalpha(1-4))n + H2O -> (GlcNAcalpha(1-4))n-1 + 2-(acetylamino)-2-deoxy-beta-D-glucopyranose
Substrates and products: phenyl-N-acetyl-alpha-D-glucosaminide + H2O -> phenol + N-acetyl-alpha-D-glucosamine
KM: 0.12-1.6 mM for phenyl-alpha-N-acetylglucosaminide (1 M citrate buffer, pH 4.5)
Specific activity: 0.00012 µmol/min/mg (phenyl-N-acetyl-alpha-D-glucosaminide as substrate)
Source tissue: amnion; amniotic fluid
pH optimum: 4.5 (phenyl-alpha-N-acetylglucosaminide)
Storage: -20°C, 0.9% NaCl, cultivated cells centrifuged at 1500 * g, 2 weeks, no loss of activity
Application: medicine (antenatal diagnosis of heritable lysosomal storage diseases)
Names used: 2-acetamido-2-deoxy-alpha-D-glucoside acetamidodeoxyglucohydrolase; N-acetyl-alpha-glucosaminidase

von Figura, K.; Kresse, H. Sanfilippo disease type B: presence of material cross reacting with antibodies against alpha-N-acetylglucosaminidase (1976), Eur. J. Biochem., 61, 581-588.
Organisms: Homo sapiens
Natural substrates and products: (GlcNAcalpha(1-4))n + H2O -> (GlcNAcalpha(1-4))n-1 + 2-(acetylamino)-2-deoxy-beta-D-glucopyranose
Substrates and products: p-nitrophenyl-N-acetyl-alpha-D-glucosaminide + H2O -> p-nitrophenol + N-acetyl-alpha-D-glucosamine
Source tissue: urine
Thermal stability: 50-70 °C (thermal stability increased after complex formation with rabbit antiserum)

Mersman, G.; von Figura, K.; Buddecke, E. Physical properties and biological activities of two forms of alpha-N-acetylglucosaminidase from bovine spleen (1974), Biochim. Biophys. Acta, 364, 88-96.
Organisms: Bos taurus
Natural substrates and products: (GlcNAcalpha(1-4))n + H2O -> (GlcNAcalpha(1-4))n-1 + 2-(acetylamino)-2-deoxy-beta-D-glucopyranose (involved in the degradation of heparin and heparan sulfate)
Substrates and products: 2-nitrophenyl alpha-N-acetylglucosaminide + H2O -> 2-nitrophenol + alpha-N-acetylglucosamine; phenyl-N-acetyl-alpha-D-glucosaminide + H2O -> phenol + N-acetyl-alpha-D-glucosamine
Metals and ions: Hg2+ (complete inactivation at 20 mM HgCl2)
KM: 0.043-0.61 mM for 2-nitrophenyl alpha-N-acetylglucosaminide (form I 0.067, form II 0.043); 0.12-1.6 mM for phenyl-alpha-N-acetylglucosaminide (form I 0.32, form II 0.29)
Specific activity: 0.0075 µmol/min/mg (purified enzyme)
Source tissue: spleen
Molecular weight: 64500 Da (form II after gel filtration or disc electrophoresis); 127500 Da (form I after gel filtration or disc electrophoresis)
pH optimum: 4.7 (phenyl-alpha-N-acetylglucosaminide)
pH stability: 5-10.5 (rapid loss of activity above and below)
Thermal stability: 50-70 °C (in citrate buffer, pH 6.0, no inactivation by 50°C heating, 90% inactivation at 70°C for 30 min)
Stability: entire inactivation by gel electrophoresis in the presence of sodium dodecylsulfate
Storage: 37°C, 4 days, no loss of activity, but complete dissociation of form I into form II
Names used: 2-acetamido-2-deoxy-alpha-D-glucoside acetamidodeoxyglucohydrolase

Bannister, J.V.; Phizackerley, P.J.R. Purification of an N-acetylglucosaminidase from the limpet Patella vulgata L. (1973), FEBS Lett., 29, 313-317.
Organisms: Patella vulgata
Natural substrates and products: (GlcNAcalpha(1-4))n + H2O -> (GlcNAcalpha(1-4))n-1 + 2-(acetylamino)-2-deoxy-beta-D-glucopyranose
Substrates and products: p-nitrophenyl-N-acetyl-alpha-D-glucosaminide + H2O -> p-nitrophenol + N-acetyl-alpha-D-glucosamine
Specific activity: 1.35 µmol/min/mg (purified enzyme)
Source tissue: digestive gland
Molecular weight: 217000 Da

Weissmann, B.; Rowin, G.; Marshall, J.; Friederici, D. Mammalian alpha-acetylglucosaminidase. Enzymic properties, tissue distribution, and intracellular localization (1967), Biochemistry, 6, 207-214.
Organisms: Rattus norvegicus, Sus scrofa
Natural substrates and products: (GlcNAcalpha(1-4))n + H2O -> (GlcNAcalpha(1-4))n-1 + 2-(acetylamino)-2-deoxy-beta-D-glucopyranose [Sus scrofa]
Substrates and products: o-nitrophenyl-N-acetyl-alpha-D-glucosaminide + H2O -> o-nitrophenol + N-acetyl-alpha-D-glucosamine [Sus scrofa]; p-nitrophenyl-N-acetyl-alpha-D-glucosaminide + H2O -> p-nitrophenol + N-acetyl-alpha-D-glucosamine [Sus scrofa]; phenyl-N-acetyl-alpha-D-glucosaminide + H2O -> phenol + N-acetyl-alpha-D-glucosamine [Sus scrofa]
Metals and ions: Cu2+ (82% inhibition by 1 mM CuSO4) [Sus scrofa]; Fe3+ (76% inhibition by 1 mM ferric chloride) [Sus scrofa]
Inhibitors (-): N-acetylglucosamine (competitive inhibition) [Sus scrofa]; N-acetylglucosaminolactone (competitive inhibition) [Sus scrofa]; N-acetylmannosamine (competitive inhibition) [Sus scrofa]
KM: 0.08 mM for o-nitrophenyl-alpha-N-acetylglucosaminide (0.08 partially purified enzyme) [Sus scrofa]; 0.3 mM for p-nitrophenyl-alpha-N-acetylglucosaminide (partially purified enzyme) [Sus scrofa]; 1.4 mM for phenyl-alpha-N-acetylglucosaminide (partially purified enzyme) [Sus scrofa]
Specific activity: 0.027 µmol/min/mg (partially purified enzyme) [Sus scrofa]
Localisation: lysosome [Sus scrofa]
Source tissue: adrenal gland [Rattus norvegicus]; brain [Rattus norvegicus]; duodenum [Rattus norvegicus]; epididymis [Rattus norvegicus]; heart [Rattus norvegicus]; jejunum [Rattus norvegicus]; kidney [Rattus norvegicus]; liver [Rattus norvegicus, Sus scrofa]; lung [Rattus norvegicus]; pancreas [Rattus norvegicus]; skeletal muscle [Rattus norvegicus]; skin [Rattus norvegicus]; spleen [Rattus norvegicus]; testis [Rattus norvegicus]
pH optimum: 4.6 (phenyl-alpha-N-acetylglucosaminide) [Sus scrofa]; 4.7 (p-nitrophenyl-alpha-N-acetylglucosaminide) [Sus scrofa]
pH stability: 5 (not stable below 4°C) [Sus scrofa]
Storage: 4°C, pH 6, crude enzyme, several months, no loss of activity [Sus scrofa]
Purification: partial [Sus scrofa]
Names used: 2-acetamido-2-deoxy-alpha-D-glucoside acetamidodeoxyglucohydrolase [Sus scrofa]; alpha-acetylglucosaminidase [Sus scrofa]

Sasaki, T.; Sukegawa, K.; Masue, M.; Fukuda, S.; Tomatsu, S.; Orii, T. Purification and partial characterization of alpha-N-acetylglucosaminidase from human liver (1991), J. Biochem., 110, 842-846.
Organisms: Homo sapiens
Natural substrates and products: (GlcNAcalpha(1-4))n + H2O -> (GlcNAcalpha(1-4))n-1 + 2-(acetylamino)-2-deoxy-beta-D-glucopyranose (involved in the degradation of heparin and heparan sulfate)
Substrates and products: p-nitrophenyl-N-acetyl-alpha-D-glucosaminide + H2O -> p-nitrophenol + N-acetyl-alpha-D-glucosamine
Inhibitors (-): mouse anti-serum (raised in BALB/c mice, complete inhibition at pH 7.5)
KM: 0.13-0.2 mM for p-nitrophenyl-alpha-N-acetylglucosaminide
Source tissue: liver
Molecular weight: 80000 Da (SDS-PAGE); 300000-307000 Da (gel filtration)
pH optimum: 4.5 (p-nitrophenyl-alpha-N-acetylglucosaminide)
pH stability: 6.5-8.5
Thermal stability: 50-70 °C (stable at 50°C for 1 h, at 55°C loss of 17%, at 60°C loss of 77% of activity)

Sasaki, T.; Sukegawa, K.; Masue, M.; Fukuda, S.; Tomatsu, S.; Inoue, N.; Orii, T. Mucopolysaccharidosis type III B: Purification of alpha-N-acetylglucosaminidase from human liver (1992), Connect. Tissue Res., 23, 156-157.
Organisms: Homo sapiens
Substrates and products: p-nitrophenyl-N-acetyl-alpha-D-glucosaminide + H2O -> p-nitrophenol + N-acetyl-alpha-D-glucosamine
Inhibitors (-): mouse anti-serum (raised in BALB/c mice, complete inhibition at pH 7.5)
KM: 0.13-0.2 mM for p-nitrophenyl-alpha-N-acetylglucosaminide
Source tissue: liver
Molecular weight: 80000 Da (SDS-PAGE); 300000-307000 Da (gel filtration)
pH optimum: 4.5 (p-nitrophenyl-alpha-N-acetylglucosaminide)

Den Tandt, W.R.; Scharpe, S. Micromethod determination of N-acetyl-alpha-D-glucosaminidase in human leukocytes and study of some of its characteristics (1993), Int. J. Biochem., 25, 209-212.
Organisms: Homo sapiens
Substrates and products: methylumbelliferyl-N-acetyl-alpha-D-glucosaminide + H2O -> methylumbelliferone + N-acetyl-alpha-D-glucosamine
KM: 0.13-0.2 mM for methylumbelliferyl-N-acetyl-alpha-D-glucosaminide
Specific activity: 0.000009 µmol/min/mg (methylumbelliferyl-N-acetyl-alpha-D-glucosaminide as substrate)
Source tissue: leukocyte
pH optimum: 4 (methylumbelliferyl-N-acetyl-alpha-D-glucosaminide)
pH stability: 3-8 (stable at 0°C and 23°C for 8 h)
Thermal stability: 50 °C (stable at 0°C and 23°C for 24 h, at 37°C loss of 45%, at 50°C loss of 85% of activity)
Names used: N-acetyl-alpha-D-glucosaminidase

Oliveira, F.W.; Chavante, S.F.; Santos, E.A.; Dietrich, C.P.; Nader, H.B. Appearance and fate of a beta-galactanase, alpha,beta-galactosidases, heparan sulfate and chondroitin sulfate degrading enzymes during embryonic development of the mollusc Pomacea sp. (1994), Biochim. Biophys. Acta, 1200, 241-246.
Organisms: Pomacea sp.
Natural substrates and products: (GlcNAcalpha(1-4))n + H2O -> (GlcNAcalpha(1-4))n-1 + 2-(acetylamino)-2-deoxy-beta-D-glucopyranose (involved in the degradation of heparin and heparan sulfate)
Substrates and products: heparan sulfate + H2O -> N-acetyl-alpha-D-glucosamine
Source tissue: egg (from day 1-15 of oviposition)
pH optimum: 4.5 (heparan sulfate)
Temperature optimum: 45 °C

Zhao, Z.; Yazdani, A.; Shen, Y.; Sun, Z.S.; Bailey, J.; Caskey, C.T.; Lee, C.C. Molecular dissection of a cosmid gene from a gene-rich region in 17q21 and characterization of a candidate gene for alpha-N-acetylglucosaminidase with two cDNA isoforms (1996), Mamm. Genome, 7, 686-690.
Organisms: Homo sapiens

Zhao, K.W.; Neufeld, E.F. Purification and characterization of recombinant human alpha-N-acetylglucosaminidase secreted by chinese hamster ovary cells (2000), Protein Expr. Purif., 19, 202-211.
Organisms: Homo sapiens
Natural substrates and products: (GlcNAcalpha(1-4))n + H2O -> (GlcNAcalpha(1-4))n-1 + 2-(acetylamino)-2-deoxy-beta-D-glucopyranose (involved in the degradation of heparin and heparan sulfate)
Substrates and products: methylumbelliferyl-N-acetyl-alpha-D-glucosaminide + H2O -> methylumbelliferone + N-acetyl-alpha-D-glucosamine; uridine-5'-diphospho-N-acetyl-alpha-D-glucosamine -> uridine-5'-diphosphate + N-acetyl-alpha-D-glucosamine
Metals and ions: Hg2+ (complete inhibition at 0.0015 mM)
Inhibitors (-): 2-acetamido-1,2-dideoxynojirimycin (competitive inhibition); 6-acetamido-6-deoxycastanospermine (competitive inhibition); iodoacetate (complete inhibition at 2.5 mM); p-chloromercuribenzoate (complete inhibition at 0.005 mM)
KM: 0.22 mM for methylumbelliferyl-N-acetyl-alpha-D-glucosaminide (purified enzyme)
Specific activity: 0.58 µmol/min/mg (purified enzyme, methylumbelliferyl-N-acetyl-alpha-D-glucosaminide as substrate)
Source tissue: ovary
Post-translational modification: glycoprotein (naturally occuring enzyme contains mannose-6-phosphate)
Subunits: dimer (2 * 90000, monomer of 90000 and dimer in a ratio 1:2, gel filtration)
Molecular weight: 83000 Da (SDS-PAGE); 90000 Da (2 * 90000, monomer of 90000 and dimer in a ratio 1:2, gel filtration); 90000-180000 Da (monomer of 90000 and dimer of 180000 in the ratio 1:2, gel filtration)
pH stability: 4.6-8.1
Thermal stability: 50-70 °C (complete loss of activity by heating at 70°C for 4 min)
Storage: 4°C, 10 mM sodium phosphate buffer, pH 7.2, 150 mM NaCl, 1 year, no significant loss of activity
Cloning: expressed in Chinese hamster ovary cells

Yogalingam, G.; Weber, B.; Meehan, J.; Rogers, J.; Hopwood, J.J. Mucopolysaccharidosis type IIIB: characterisation and expression of wild-type and mutant recombinant alpha-N-acetylglucosaminidase and relationship with sanfilippo phenotype in an attenuated patient (2000), Biochim. Biophys. Acta, 1502, 415-425.
Organisms: Homo sapiens
Natural substrates and products: mucopolysaccharidosis type IIIB is a lysosomal storage disorder characterized by the defective degradation of heparan sulfate due to a deficiency of alpha-N-acetylglucosaminidase. The clinical severity of mucopolysacchariddosis type IIIB ranges from an attenuated to severely affected Sanfilippo phenotype. Relationship between genotype, cellular biochemistry and clinical phenotype in a F48L/R297X compound heterozygous mucopolysaccharidosis type IIIB patient with an attenuated Sanfilippo phenotype
Cloning: R297X and F48L mutant alleles are engineered into the wild-type alpha-N-acetylglucosaminidase and expressed in Chinese hamster ovary cells. Wild-type enzyme and F48L mutant alleles are retrovirally expressed in mucopolysaccharidosis type IIIB skin fibroblasts
Names used: NAG

Nok, A.J.; Shuaibu, M.N.; Choudhry, M.K.; Oyebanjo, O.; Ibrahim, S.; Williams, S. N-Acetyl alpha-D-glucosaminidase from the venom of African puff adder (Bitis arietans) (2001), J. Biochem. Mol. Toxicol., 15, 221-227.
Organisms: Bitis arietans
Substrates and products: chitobiose + H2O -> ?; chitotetraose + H2O -> ?; chitotriose + H2O -> ?; methylumbelliferyl-N-acetylglucosamine + H2O -> methylumbelliferone + N-acetylglucosamine; methylumbelliferyl-N-acetylglucosamine-6-sulfate + H2O -> methylumbelliferone + N-acetylglucosamine-6-sulfate; swollen chitin and oligosaccharide above (GlcNAc)4 are not hydrolyzed by the enzyme; p-nitrophenyl-1-thio-N-acetylglucosamine + H2O -> ?
Inhibitors (-): 1-thio-beta-D-N-acetylglucosamine (competitive); colombin (active component of antivenom preparation from Aristolodia albida, competitive); Hg2+ (noncompetitive); N-acetylglucosamine (competitive)
Ki: 0.25 mM for 1-thio-beta-D-N-acetylglucosamine; 0.55 mM for Hg2+; 0.6 mM for colombin; 8 mM for N-acetylglucosamine
KM: 0.00055 mM for p-nitrophenyl-1-thio-N-acetylglucosamine; 0.00065 mM for chitobiose; 0.0008 mM for chitotriose; 0.001 mM for methylumbelliferyl-N-acetylglucosamine; 0.003 mM for chitotetraose; 0.0035 mM for methylumbelliferyl-N-acetylglucosamine-6-sulfate
Source tissue: venom
Subunits: dimer (2 * 51000, SDS-PAGE)
Molecular weight: 51000 Da (2 * 51000, SDS-PAGE); 102000 Da (gel filtration)
pH optimum: 5.5 (hydrolysis of methylumbelliferyl-N-acetylglucosamine)
Temperature optimum: 40 °C
Thermal stability: 70 °C (10 min, complete inactivation)
Names used: NAGase

Weber, B.; Hopwood, J.J.; Yogalingam, G. Expression and characterization of human recombinant and alpha-N-acetylglucosaminidase (2001), Protein Expr. Purif., 21, 251-259.
Organisms: Homo sapiens
Substrates and products: 4-methylumbelliferyl 2-acetamido-2-deoxy-alpha-D-glucopyranoside + H2O -> ?; O-(alpha-acetamido-2-deoxy-D-glucopyranosyl)-(1-3)-[L-6,3H]idoronic acid + H2O -> ?
KM: 0.0166 mM for O-(alpha-acetamido-2-deoxy-D-glucopyranosyl)-(1-3)-[L-6,3H]idoronic acid (pH 4.5, 37°C, with bovine serum albumin); 1.07 mM for 4-methylumbelliferyl 2-acetamido-2-deoxy-alpha-D-glucopyranoside (pH 4.5, 37°C, without bovine serum albumin); 5.34 mM for 4-methylumbelliferyl 2-acetamido-2-deoxy-alpha-D-glucopyranoside (pH 4.5, 37°C, with bovine serum albumin)
Specific activity: 1.057 µmol/min/mg
Source tissue: culture medium (of cells CHO cells stable transfected)
Post-translational modification: glycoprotein (two isoforms of recombinant enzyme with MW of 89000 Da and 79000 Da differ in their glycosylation pattern); phosphoprotein (the specific phosphorylation of recombinant enzyme secreted from transfected CHO cells is significantly lower when compared with a control lysosomal enzyme)
Subunits: x * 79000, two isoforms of recombinant enzyme with MW of 89000 Da and 79000 Da differ in their glycosylation pattern, SDS-PAGE; x * 89000, two isoforms of recombinant enzyme with MW of 89000 Da and 79000 Da differ in their glycosylation pattern, SDS-PAGE
Molecular weight: 79000 Da (x * 79000, two isoforms of recombinant enzyme with MW of 89000 Da and 79000 Da differ in their glycosylation pattern, SDS-PAGE); 89000 Da (x * 89000, two isoforms of recombinant enzyme with MW of 89000 Da and 79000 Da differ in their glycosylation pattern, SDS-PAGE)
pH optimum: 4.6 (reaction 4-methylumbelliferyl 2-acetamido-2-deoxy-alpha-D-glucopyranoside)
Cloning: expression in CHO-K1 cells
Purification: recombinant enzyme
Application: medicine (the use of secreted enzyme in future enzyme and gene replacement therapy protocols will by severely limited due to its small degree of mannose-6-phosphorylation)
Names used: NAGLU

Chinen, Y.; Tohma, T.; Izumikawa, Y.; Uehara, H.; Ohta, T. Sanfilippo type B syndrome: five patients with an R565P homozygous mutation in the alpha-N-acetylglucosaminidase gene from the Okinawa islands in Japan (2005), J. Hum. Genet., 50, 357-359.
Organisms: Homo sapiens
Natural substrates and products: additional information; comment, then products: enzyme deficiency causes the Sanfilippo type B syndrome, i.e. the mucopolysaccharidosis type IIIB, a lysosomal storage disorder, phenotype, overview (not stated)
Substrates and products: enzyme deficiency causes the Sanfilippo type B syndrome, i.e. the mucopolysaccharidosis type IIIB, a lysosomal storage disorder, phenotype, overview; products: (not stated)
Localisation: lysosome
Variants: R565P naturally occurring mutation, five patients with the homozygous mutation in the alpha-N-acetylglucosaminidase gene from the Okinawa islands in Japan show the Sanfilippo type B syndrome, heterozygotes show no phenotype
Cloning: DNA and amino acid sequence determination of Sanfilippo type B syndrome patients
Names used: NAGLU

Civallero, G.; Michelin, K.; de Mari, J.; Viapiana, M.; Burin, M.; Coelho, J.C.; Giugliani, R. Twelve different enzyme assays on dried-blood filter paper samples for detection of patients with selected inherited lysosomal storage diseases (2006), Clin. Chim. Acta, 372, 98-102.
Organisms: Homo sapiens
Substrates and products: 4-methylumbelliferyl-2-acetamide-2-deoxy-alpha-D-glucopyranoside + H2O -> 4-methylumbelliferol + 2-acetamide-2-deoxy-alpha-D-glucopyranose
Localisation: lysosome
Source tissue: blood
Names used: NAGLU

Ryazantsev, S.; Yu, W.H.; Zhao, H.Z.; Neufeld, E.F.; Ohmi, K. Lysosomal accumulation of SCMAS (subunit c of mitochondrial ATP synthase) in neurons of the mouse model of mucopolysaccharidosis III B (2007), Mol. Genet. Metab., 90, 393-401.
Organisms: Mus musculus
Substrates and products: heparan sulfate + H2O -> N-acetyl-alpha-D-glucosamine + ?
Localisation: lysosome
Source tissue: brain
Names used: NAGase

Ficko-Blean, E.; Stubbs, K.A.; Nemirovsky, O.; Vocadlo, D.J.; Boraston, A.B. Structural and mechanistic insight into the basis of mucopolysaccharidosis IIIB (2008), Proc. Natl. Acad. Sci. USA, 105, 6560-6565.
Organisms: Clostridium perfringens
Protein: A0A0H2YU91
Substrates and products: 2,4-dinitrophenyl-alpha-N-acetyl-D-glucosaminide + H2O -> 2,4-dinitrophenol + N-acetyl-D-glucosamine (25°C); 4-nitrophenyl-alpha-N-acetyl-D-glucosaminide + H2O -> 4-nitrophenol + N-acetyl-alpha-D-glucose (25°C)
Inhibitors (-): 2-acetamido-1,2-dideoxynojirimycin; 6-acetamido-6-deoxycastanospermine (6AcCAS); O-(2-acetamido-2-deoxy-D-glucopyranosylidene)amino-N-phenylcarbamate
Ki: 0.000036 mM for 2-acetamido-1,2-dideoxynojirimycin; 0.000092 mM for 6-acetamido-6-deoxycastanospermine; 0.0062 mM for O-(2-acetamido-2-deoxy-D-glucopyranosylidene)amino-N-phenylcarbamate
KM: 0.74 mM for 2,4-dinitrophenyl-alpha-N-acetyl-D-glucosaminide (pH 7.3); 1.1 mM for 4-nitrophenyl-alpha-N-acetyl-D-glucosaminide (pH 7.3)
kcat: 0.26 s-1 for 4-nitrophenyl N-acetyl-alpha-D-glucosaminopyranoside (pH 7.3); 8.5 s-1 for 2,4-dinitrophenyl-alpha-N-acetyl-D-glucosaminide (pH 7.3)
Localisation: lysosome
Variants: E601A (mutation in the active site, lack of enzymatic activity); mutagenesis of Glu-483 (mutation in the active site, less enzymatic activity)
pH optimum: 7.3
Cloning: expression in Escherichia coli
Names used: alpha-N-acetylglucosaminidase; exo-glycosidase; NAGLU

Mangas, M.; Nogueira, C.; Prata, M.J.; Lacerda, L.; Coll, M.J.; Soares, G.; Ribeiro, G.; Amaral, O.; Ferreira, C.; Alves, C.; Coutinho, M.F.; Alves, S. Molecular analysis of mucopolysaccharidosis type IIIB in Portugal: evidence of a single origin for a common mutation (R234C) in the Iberian Peninsula (2008), Clin. Genet., 73, 251-256.
Organisms: Homo sapiens
Specific activity: 0.15-0.483 mmol/min/mg no mutation; mutant with genotype R234C/G304V; mutant with genotype R533X/R533X; mutant with genotype W147X/W147X; 0.001 µmol/min/mg (mutant with genotype W168X/S522P); 0.00117 µmol/min/mg (mutant with genotype R643C/R533X); 0.0017 µmol/min/mg (mutant with genotype R234C/R234C); 0.0025 µmol/min/mg (mutant with genotype R234C/R234C); 0.0027 µmol/min/mg (mutant with genotype R234C/M1K); 0.003 µmol/min/mg (mutant with genotype R565W/R565W); 0.00317 µmol/min/mg (mutant with genotype R565W/R565W)
Source tissue: fibroblast; peripheral blood
Variants: G304V (decrease in enzymatic activity); M1K (decrease in enzymatic activity); R234C (decrease in enzymatic activity); R533X (no enzymatic activity); R565W (decrease in enzymatic activity); R643C (decrease in enzymatic activity); S522P (decrease in enzymatic activity); W147X (no enzymatic activity); W168X (decrease in enzymatic activity)
Names used: alpha-N-acetylglucosaminidase; glycosidase; NAGLU

Champion, K.J.; Basehore, M.J.; Wood, T.; Destree, A.; Vannuffel, P.; Maystadt, I. Identification and characterization of a novel homozygous deletion in the alpha-N-acetylglucosaminidase gene in a patient with Sanfilippo type B syndrome (mucopolysaccharidosis IIIB) (2010), Mol. Genet. Metab., 100, 51-56.
Organisms: Homo sapiens
Function: malfunction (a large homozygous intragenic deletion in the alpha-N-acetylglucosaminidase gene, causing enzyme deficiency, is involved in the autosomal recessive disease Sanfilippo type B syndrome, i.e. mucopolysaccharidosis IIIB, in an affected child of consanguineous parents)
Localisation: lysosome
Variants: NAGLU-encoding gene: geneotyping and identification of a large homozygous intragenic deletion mutation in the alpha-N-acetylglucosaminidase gene, causing enzyme deficiency, involved in the autosomal recessive disease Sanfilippo type B syndrome, i.e. mucopolysaccharidosis IIIB, in a Turkish patient, phenotype,overview
Cloning: NAGLU-encoding gene, located on chromosome 17q21.1, DNA and amino acid sequence determination and analysis, genotyping
Names used: NAGLU

Fujita, M.; Tsuchida, A.; Hirata, A.; Kobayashi, N.; Goto, K.; Osumi, K.; Hirose, Y.; Nakayama, J.; Yamanoi, T.; Ashida, H.; Mizuno, M. Glycoside hydrolase family 89 alpha-N-acetylglucosaminidase from Clostridium perfringens specifically acts on GlcNAc alpha1,4Gal beta1R at the non-reducing terminus of O-glycans in gastric mucin (2011), J. Biol. Chem., 286, 6479-6489.
Organisms: Clostridium perfringens, Clostridium perfringens 13
Protein: CPE0866 (Q8XM24) (member of glycosyl hydrolase family 89) [Clostridium perfringens, Clostridium perfringens 13]
Substrates and products: 4-nitrophenyl-N-acetyl-alpha-D-glucosaminide + H2O -> N-acetyl-alpha-D-glucosamine + 4-nitrophenol [Clostridium perfringens, Clostridium perfringens 13]; cell surface mucin + H2O -> N-acetyl-alpha-D-glucosamine + ? [Clostridium perfringens, Clostridium perfringens 13]; no activity against any of the GlcNAc1,2-(1-methoxyphenyl)Gal, GlcNAc-1,3-(1-methoxyphenyl)Gal, GlcNAc-1,6-(1-methoxyphenyl)Gal, andGlcNAc-1,4-(1-methoxyphenyl)Glc substrates [Clostridium perfringens, Clostridium perfringens 13]; N-acetyl-alpha-D-Gluc-1,4-(1-methoxyphenyl)Gal + H2O -> N-acetyl-alpha-D-glucosamine + 1-methoxyphenyl-Gal [Clostridium perfringens, Clostridium perfringens 13]; porcine gastric mucin + H2O -> N-acetyl-alpha-D-glucosamine + ? [Clostridium perfringens, Clostridium perfringens 13]
KM: 0.2 mM for N-acetyl-alpha-D-Gluc-1,4-(1-methoxyphenyl)Gal (wild-type, pH 7.4, 37°C) [Clostridium perfringens]; 0.28 mM for N-acetyl-alpha-D-Gluc-1,4-(1-methoxyphenyl)Gal (C-terminal deletion mutant, pH 7.4, 37°C) [Clostridium perfringens]; 4.3 mM for 4-nitrophenyl-N-acetyl-alpha-D-glucosaminide (wild-type, pH 7.4, 37°C) [Clostridium perfringens]; 7.8 mM for 4-nitrophenyl-N-acetyl-alpha-D-glucosaminide (C-terminal deletion mutant, pH 7.4, 37°C) [Clostridium perfringens]
kcat: 0.69 s-1 for 4-nitrophenyl-N-acetyl-alpha-D-glucosaminide (wild-type, pH 7.4, 37°C) [Clostridium perfringens]; 0.74 s-1 for 4-nitrophenyl-N-acetyl-alpha-D-glucosaminide (C-terminal deletion mutant, pH 7.4, 37°C) [Clostridium perfringens]; 1.24 s-1 for N-acetyl-alpha-D-Gluc-1,4-(1-methoxyphenyl)Gal (wild-type, pH 7.4, 37°C) [Clostridium perfringens]; 6.19 s-1 for N-acetyl-alpha-D-Gluc-1,4-(1-methoxyphenyl)Gal (C-terminal deletion mutant, pH 7.4, 37°C) [Clostridium perfringens]
kcat/KM: 0.095 mM-1 s-1 for 4-nitrophenyl-N-acetyl-alpha-D-glucosaminide (C-terminal deletion mutant, pH 7.4, 37°C) [Clostridium perfringens]; 0.16 mM-1 s-1 for 4-nitrophenyl-N-acetyl-alpha-D-glucosaminide (wild-type, pH 7.4, 37°C) [Clostridium perfringens]; 6.2 mM-1 s-1 for N-acetyl-alpha-D-Gluc-1,4-(1-methoxyphenyl)Gal (wild-type, pH 7.4, 37°C) [Clostridium perfringens]; 22.1 mM-1 s-1 for N-acetyl-alpha-D-Gluc-1,4-(1-methoxyphenyl)Gal (C-terminal deletion mutant, pH 7.4, 37°C) [Clostridium perfringens]
Specific activity: 0.1 µmol/min/mg (C-terminal deletion mutant, substrate 4-nitrophenyl-N-acetyl-alpha-D-glucosaminide, pH 7.4, 37°C) [Clostridium perfringens]; 0.1 µmol/min/mg (wild-type, substrate 4-nitrophenyl-N-acetyl-alpha-D-glucosaminide, pH 7.4, 37°C) [Clostridium perfringens]; 0.2 µmol/min/mg (wild-type, substrate N-acetyl-alpha-D-Gluc-1,4-(1-methoxyphenyl)Gal, pH 7.4, 37°C) [Clostridium perfringens]; 2.82 µmol/min/mg (C-terminal deletion mutant, substrate N-acetyl-alpha-D-Gluc-1,4-(1-methoxyphenyl)Gal, pH 7.4, 37°C) [Clostridium perfringens]
Function: physiological function (enzyme acts as specific glycosidase required for degrading alpha-GlcNAc-capped O-glycans of the class III mucin secreted from the stomach and duodenum. The agnC gene-disrupted strain shows significantly reduced growth on the class III mucin-containing medium compared with the wild type strain) [Clostridium perfringens]
Variants: deletion of the C-terminal region containing several carbohydrate-binding module 32 domains significantly reduces the activity for porcine gastric mucin,while activity against GlcNAc1,4-(1-methoxyphenyl)Gal is markedly enhanced. A deletion construct containing the C-terminal carbohydrate-binding module-C2 to carbohydrate-binding module-C6 domains binds strongly to porcine gastric mucin [Clostridium perfringens]
Subunits: x * 220000, wild-type, x * 120000, C-terminal deletion mutant, SDS-PAGE [Clostridium perfringens]
Molecular weight: 120000 Da (x * 220000, wild-type, x * 120000, C-terminal deletion mutant, SDS-PAGE) [Clostridium perfringens]; 220000 Da (x * 220000, wild-type, x * 120000, C-terminal deletion mutant, SDS-PAGE) [Clostridium perfringens]
pH optimum: 7-7.5 [Clostridium perfringens]
Temperature optimum: 50 °C [Clostridium perfringens]
Thermal stability: 37 °C (stable up to) [Clostridium perfringens]; 50 °C (3 h, phosphate-buffered slaine, 80% residual activity) [Clostridium perfringens]
Cloning: expression in Escherichia coli [Clostridium perfringens]
Purification: recombinant protein [Clostridium perfringens]
Names used: AgnC [Clostridium perfringens]